ARAB-1, lipase ARAB-1 (Arabidopsis thaliana)
============================================

Lipid-related gene in the LIPID MAPS Proteome Database (LMP010262). Gene ID 839767. UniProt Q38894.

Alternate names: lipase ARAB-1
EC Number: 3.1.1.-
Summary: Arabidopsis thaliana lipase
Similarity: Belongs to the 'GDSL' lipolytic enzyme family. {ECO:0000305}.
Subcellular Location: Secreted {ECO:0000305}.
BioCyc pathways: sinapate ester biosynthesis
GO function: hydrolase activity, acting on ester bonds (IEA)
GO process: lipid catabolic process (IEA)
GO component: extracellular region (IEA)
Domains: Lipase, GDSL